Hypothesis of possible IFN-I signaling pathway regulatory mechanism based on our findings in PD
Single cell analysis reveals the roles and regulatory mechanisms of type-I interferons in Parkinson’s disease. Pusheng Quan, et al. Cell Commun Signal. 2024;22(NA). PMC10985960, F10

Hypothesis of possible IFN-I signaling pathway regulatory mechanism based on our findings in PD. Various toxic metabolites and proteins could increase NFATc2 expression may positively regulate expression of interferon-β and NF-κB, which in turn, enhance IFNs signaling, resulting in unexpected consequences (neuroinflammation, neuronal apoptosis, axonal degeneration, etc.). Images were drawn by Figdraw

Text mining of the figure suggests these Homo sapiens genes: NFATC2, IRF9, TNF
